Reaction: UDP + Trigalactosyl-diacylglycerol <-> UDPgalactose + Digalactosyl-diacylglycerol (SABIO-RK)